Organism: Homo sapiens

Complexes listed under this subunit:
1. [this subunit] x15 [PDB; PDB:2bx5]

Subunit: Q9UL77